Pathway: L-tryptophan biosynthesis
Organism: Geobacillus stearothermophilus (Bacillus stearothermophilus)

Class: Amino-acid biosynthesis

Sub-pathway: L-tryptophan from chorismate
Step 1 of 5: Anthranilate synthase component 1, gene trpE, UniProt Q9X6J4, EC 4.1.3.27
  chorismate + L-glutamine = anthranilate + pyruvate + L-glutamate + H(+) [RHEA:21732]
  Cofactors: Mg(2+)
  Regulation: Feedback inhibited by tryptophan.
  Function: Part of a heterotetrameric complex that catalyzes the two-step biosynthesis of anthranilate, an intermediate in the biosynthesis of L-tryptophan. In the first step, the glutamine-binding beta subunit (TrpG) of anthranilate synthase (AS) provides the glutamine amidotransferase activity which generates ammonia as a substrate that, along with chorismate, is used in the second step, catalyzed by the large alpha subunit of AS (TrpE) to produce anthranilate. In the absence of TrpG, TrpE can synthesize anthranilate directly from chorismate and high concentrations of ammonia (By similarity).
Step 2 of 5: Anthranilate phosphoribosyltransferase, gene trpD, UniProt Q9X6J5, EC 2.4.2.18
  N-(5-phospho-beta-D-ribosyl)anthranilate + diphosphate = 5-phospho-alpha-D-ribose 1-diphosphate + anthranilate [RHEA:11768]
  Cofactors: Mg(2+)
  Function: Catalyzes the transfer of the phosphoribosyl group of 5-phosphorylribose-1-pyrophosphate (PRPP) to anthranilate to yield N-(5'-phosphoribosyl)-anthranilate (PRA).
  Evidence for the pathway: by sequence model
Step 5 of 5: Tryptophan synthase alpha chain, gene trpA, UniProt P19867, EC 4.2.1.20
  (1S,2R)-1-C-(indol-3-yl)glycerol 3-phosphate + L-serine = D-glyceraldehyde 3-phosphate + L-tryptophan + H2O [RHEA:10532]
  Function: The alpha subunit is responsible for the aldol cleavage of indoleglycerol phosphate to indole and glyceraldehyde 3-phosphate.
  Evidence for the pathway: by sequence model
Step 5 of 5: Tryptophan synthase beta chain, gene trpB, UniProt P19868, EC 4.2.1.20
  (1S,2R)-1-C-(indol-3-yl)glycerol 3-phosphate + L-serine = D-glyceraldehyde 3-phosphate + L-tryptophan + H2O [RHEA:10532]
  Cofactors: pyridoxal 5'-phosphate
